DCTPP1: pathway-derived functional interactions
Reactome functional interaction network. Organism: Homo sapiens.

DCTPP1 is acted on by [expression control] RAD21.